Figure 8.NFKB dependent inhibitory feedback at the receptor level
Inhibitory feedback control of NF-κB signalling in health and disease. Jack A. Prescott, et al. Biochem J. 2021 Jul 16;478(13):2619-2664. PMC8286839, F8a

(A) Activation of the NF-κB pathway downstream of TLR4 receptor. LPS is recognised by TLR4 and this leads to interaction with co-receptors CD14 and MD2. Following this stimulation, a number of proteins form a signalling complex collectively known as the ‘Myddosome’ which activates TAK1 to drive phosphorylation and activation the IKK complex. Following IκB phosphorylation and degradation NF-κB dimers enter the nucleus where they bind to κB sites in DNA and promote the transcription of target genes, including various ‘decoy receptors’ such as soluble TLR4, RP105 and SIGIRR. (B) Alternative splicing leads to the generation of soluble TLR4 (sTLR4) following NF-κB activation by LPS. This is secreted and sequesters LPS which is now not able to bind to full length TLR4. Consequently, all TLR4 signalling is disrupted and NF-κB activity declines. (C) RP105 and (D) SIGIRR are TLR4 homologs that are transcribed following NF-κB activation and serve as transmembrane decoy receptors. RP105 lacks an intracellular TIR domain and inhibits LPS-induced NF-κB activation by forming non-signalling complexes with TLR4 and MD2. SIGIRR contains one extracellular Ig domain and an intracellular TIR domain which lacks Ser447 and Tyr536 which are essential for IL-1R signalling. SIGIRR disrupts NF-κB activation by associating with IL-1R1, IRAK and TRAF6 in the Myddosome to disrupt these signalling complexes. See text for details.

Possible Homo sapiens genes, matched automatically to the figure's text: LY96, TLR4, CD40, ARHGEF7, ASCC1, H3P40, RELA, SYT1, GORASP1, WNK1, CD14, NDUFA2, IRF6, NFKBIA, IK, NFKB1
